The sketch of the mechanism of lncRNA SNHG16 on JAK2/STAT3 signaling pathway
LncRNA SNHG16 Functions as an Oncogene by Sponging MiR-135a and Promotes JAK2/STAT3 Signal Pathway in Gastric Cancer. Xinguo Wang, et al. J Cancer. 2019;10(4):1013-1022. PMC6400807, F7

Possible Homo sapiens genes, matched automatically to the figure's text: JAK2, STAT3, SNHG16
